Increase, DNA strand breaks leads to Increase, Follicular atresia
Key event relationship 2587, AOP-Wiki
Upstream event: Increase, DNA strand breaks
Downstream event: Increase, Follicular atresia

Part of:
- Deposition of energy leading to population decline via DNA strand breaks and follicular atresia (AOP 216)